MNXR117198: multisite-specific tRNA:m5C-methyltransferase

Reaction: S-adenosyl-L-homocysteine (MNXM1102167) + a 5-methylcytosine49 in tRNA (MNXM14907) + H(+) (MNXM1) = S-adenosyl-L-methionine (MNXM1363767) + a cytosine49 in tRNA (MNXM17030)
Mass and charge balanced.
Compounds:
- S-adenosyl-L-homocysteine (MNXM1102167; chebi:57856), C14H20N6O5S, charge 0, SMILES NC1=NC=NC2=C1N=CN2[C@@H]1O[C@H](CSCC[C@H]([NH3+])C(=O)[O-])[C@@H](O)[C@H]1O
- a 5-methylcytosine49 in tRNA (MNXM14907; metacycM:5-Methylcytosine-49-tRNAs), C10H13N3O11P2*2, charge -2, SMILES [*]OP(=O)([O-])OC[C@H]1O[C@@H](N2C=C(C)C(N)=NC2=O)[C@H](O)[C@@H]1OP(=O)([O-])O[*]
- H(+) (MNXM1; mnx:PROTON), H, charge 1, SMILES [H+]
- S-adenosyl-L-methionine (MNXM1363767; chebi:59789), C15H23N6O5S, charge 1, SMILES C[S+](CC[C@H]([NH3+])C(=O)[O-])C[C@H]1O[C@@H](N2C=NC3=C2N=CN=C3N)[C@H](O)[C@@H]1O
- a cytosine49 in tRNA (MNXM17030; metacycM:Cytosine-49-tRNAs), C9H11N3O11P2*2, charge -2, SMILES [*]OP(=O)([O-])OC[C@H]1O[C@@H](N2C=CC(N)=NC2=O)[C@H](O)[C@@H]1OP(=O)([O-])O[*]
EC numbers: 2.1.1.202 (multisite-specific tRNA:(cytosine-C(5))-methyltransferase)

The same reaction in each source database:
- MetaCyc RXN-11859: S-adenosyl-L-methionine + a cytosine49 in tRNA => S-adenosyl-L-homocysteine + a 5-methylcytosine49 in tRNA + H+
- ModelSEED rxn22198 (multisite-specific tRNA:m5C-methyltransferase; RXN-11859.c; S-adenosyl-L-methionine:tRNA (cytosine-C5)-methyltransferase; TRM4 (gene name, gene corresponding to ORF YBL024w); multisite-specific tRNA:(cytosine-C5)-methyltransferase): S-Adenosyl-L-methionine + Cytosine-49-tRNAs = S-Adenosyl-homocysteine + H+ + 5-Methylcytosine-49-tRNAs
